CERS2 (Homo sapiens): relations recorded in HumanCyc
These relations were computed from reaction records, so a cited paper may support only one of the underlying steps.

CERS2 catalyses a step that follows the step catalysed by KDSR [PMID 15328338, 16100120, 16793762, 18165233, 20110363, 20502986 and 8 more]; TECR [PMID 12482854, 18165233, 20110363].
CERS2 catalyses a step that precedes the step catalysed by AACS [PMID 7061490, 12623130, 16100120, 16793762, 18165233, 20102333 and 10 more]; ABHD14B [PMID 18165233, 20110363, 31478652]; ACAA1 [PMID 6766863, 11330072, 18165233, 20110363]; ACAA2 [PMID 18165233, 18371312, 20110363]; ACAT1 [PMID 5725512, 17371050, 18165233, 20110363]; ACAT2 [PMID 15733928, 18165233, 20110363]; ACLY [PMID 1371749, 16100120, 16793762, 18165233, 20110363, 20502986 and 14 more]; ACSBG1 [PMID 10954726, 12975357, 16100120, 16371355, 16793762, 18165233 and 9 more]; ACSBG2 [PMID 10954726, 12975357, 16100120, 16371355, 16793762, 18165233 and 9 more]; ACSF3 [PMID 18165233, 20110363, 21846720]; ACSL1 [PMID 10548543, 16100120, 16793762, 17379924, 17681178, 18165233 and 9 more]; ACSL3 [PMID 10548543, 11889465, 12525535, 16100120, 16793762, 17379924 and 13 more]; ACSL6 [PMID 10548543, 15655248, 16100120, 16793762, 17379924, 17681178 and 10 more]; ACSM1 [PMID 10434065, 11470804, 18165233, 20110363]; ACSM3 [PMID 18165233, 20110363]; ACSM4 [PMID 18165233, 20110363]; ACSM5 [PMID 18165233, 20110363]; ACSM6 [PMID 18165233, 20110363]; ACSS1 [PMID 18165233, 20110363]; ACSS2 [PMID 10843999, 16100120, 16793762, 18165233, 20110363, 20502986 and 7 more]; ACSS3 [PMID 18165233, 20110363]; ALDH1B1 [PMID 18165233, 20110363]; ALDH3A1 [PMID 18165233, 20110363]; ALDH3B1 [PMID 18165233, 20110363]; ALDH3B2 [PMID 18165233, 20110363].
CERS2 catalyses a step that precedes the step catalysed by ALDH6A1 [PMID 1527093, 10947204, 18165233, 20110363]; BCKDHA [PMID 2365818, 3718468, 9621512, 18165233, 20110363]; BCKDHB [PMID 2365818, 3718468, 9621512, 18165233, 20110363]; CPT1A [PMID 9691089, 18165233, 20110363]; CPT1B [PMID 9344464, 18165233, 20110363]; CPT1C [PMID 18165233, 20110363]; CPT2 [PMID 1528846, 18165233, 20110363]; DBT [PMID 2365818, 3718468, 9621512, 18165233, 20110363]; DHTKD1 [PMID 18165233, 20110363, 23141293]; DLD [PMID 2365818, 3718468, 9621512, 18165233, 20110363]; HADHB [PMID 7639525, 18165233, 20110363]; SCP2 [PMID 10706581, 18165233, 20110363]; SLC27A2 [PMID 10198260, 10479480, 10749848, 11980911, 16100120, 16793762 and 12 more]; SLC27A4 [PMID 15653672, 18165233, 20110363]; SLC27A5 [PMID 10479480, 10749848, 11980911, 16100120, 16793762, 18165233 and 9 more].
CERS2 controls consumption of docosanoyl-CoA(4-) [PMID 18165233, 20110363]; hexacosanoyl-CoA(4-) [PMID 18165233]; sphinganine(1+) [PMID 18165233, 20110363]; tetracosanoyl-CoA(4-) [PMID 18165233, 20110363].
CERS2 controls production of N-docosanoylsphinganine [PMID 18165233, 20110363]; N-hexacosanoylsphinganine [PMID 18165233]; N-tetracosanoylsphinganine [PMID 18165233, 20110363]; coenzyme A(4-) [PMID 16100120, 16793762, 18165233, 20110363, 20502986, 20919646 and 6 more].